Reaction: 4'-Dephosphorylated 1-PEtN-KDO-lipid A (MNXM814718) + H2O (WATER) = H. pylori KDO-lipid A (MNXM814719) + (R)-3-(Tetradecanoyloxy)hexadecanoic acid (MNXM814724)
Mass and charge balanced.
Compounds:
- 4'-Dephosphorylated 1-PEtN-KDO-lipid A (MNXM814718; keggC:C21997), C122H230N3O29P, charge 0, SMILES CCCCCCCCCCCCCCCCCC(=O)O[C@H](CCCCCCCCCCCCCCC)CC(=O)N[C@H]1[C@H](OC[C@H]2O[C@H](OP(=O)(O)OCCN)[C@H](NC(=O)C[C@H](O)CCCCCCCCCCCCCCC)[C@@H](OC(=O)C[C@H](O)CCCCCCCCCCCCC)[C@@H]2O)O[C@H](CO[C@]2(C(=O)O)C[C@@H](O)[C@@H](O)[C@@H]([C@H](O)CO)O2)[C@@H](O)[C@@H]1OC(=O)C[C@@H](CCCCCCCCCCCCC)OC(=O)CCCCCCCCCCCCC
- H2O (WATER; mnx:WATER), H2O, charge 0, SMILES [H]O[H]
- H. pylori KDO-lipid A (MNXM814719; keggC:C21998), C92H174N3O26P, charge 0, SMILES CCCCCCCCCCCCCCCCCC(=O)O[C@H](CCCCCCCCCCCCCCC)CC(=O)N[C@H]1[C@H](OC[C@H]2O[C@H](OP(=O)(O)OCCN)[C@H](NC(=O)C[C@H](O)CCCCCCCCCCCCCCC)[C@@H](OC(=O)C[C@H](O)CCCCCCCCCCCCC)[C@@H]2O)O[C@H](CO[C@]2(C(=O)O)C[C@@H](O)[C@@H](O)[C@@H]([C@H](O)CO)O2)[C@@H](O)[C@@H]1O
- (R)-3-(Tetradecanoyloxy)hexadecanoic acid (MNXM814724; keggC:C22026), C30H58O4, charge 0, SMILES CCCCCCCCCCCCCC(=O)O[C@H](CCCCCCCCCCCCC)CC(=O)O

The same reaction in each source database:
- KEGG: 4'-Dephosphorylated 1-PEtN-KDO-lipid A + H2O <=> H. pylori KDO-lipid A + (R)-3-(Tetradecanoyloxy)hexadecanoic acid

Names: 4'-dephosphorylated-1-PEtN-KDO-lipid-A acyloxyacylhydrolase
EC numbers: 3.1.1.-
Source identifiers: KEGG R12204
MetaNetX MNXR163709
